Ppp1r3c (MGI:MGI:1858229)
Organism: Mus musculus
Type: Gene Ontology causal activity model

Annotated activities:
- Ppp1r3c acts causally upstream of or within glycogen metabolic process [direct assay: PMID 9045612]
- Ppp1r3c acts causally upstream of or within protein targeting [author statement supported by traceable reference: PMID 10683377]
- Ppp1r3c acts causally upstream of or within glycogen biosynthetic process [mutant phenotype: PMID 10683377]
- Ppp1r3c has protein phosphatase binding; input Ppp1ca [physical interaction: PMID 21471512]